Carbamazepine-10,11-epoxide + H2O <=> Dihydroxycarbazepine
KEGG reaction R08314

Equation:
Carbamazepine-10,11-epoxide + H2O <=> Dihydroxycarbazepine

Compounds:
H2O (C00001, H2O)
Dihydroxycarbazepine (C07495, C15H14N2O3)
Carbamazepine-10,11-epoxide (C07496, C15H12N2O2)

Substrate-product pairs:
Dihydroxycarbazepine / Carbamazepine-10,11-epoxide (RC01447)

Pathways:
Drug metabolism - cytochrome P450 (map00982)

Enzymes:
(EC 3.3.2.-)

Comment:
epoxide hydratase
